A KEGG ortholog group

## Pathways
* Cytokine-cytokine receptor interaction (map04060)
* JAK-STAT signaling pathway (map04630)

## Functional classification
* KEGG Orthology (KO) > Brite Hierarchies > Protein families: signaling and cellular processes > Cytokines and neuropeptides
* Cytokines and neuropeptides > Cytokines > CSF and other factors

This ortholog is ciliary neurotrophic factor.
KEGG ortholog K05420
Symbol: CNTF

## Genes in model organisms
* Homo sapiens (human): CNTF
* Mus musculus (house mouse): Cntf
* Rattus norvegicus (rat): Cntf
* Danio rerio (zebrafish): m17

## Cross-references
* GO: 0005127

## References
* White UA and Stephens JM. The gp130 receptor cytokine family: regulators of adipocyte development and function. Curr Pharm Des 17:340-6 (2011) doi:10.2174/138161211795164202
* Negro A et al. Cloning and expression of human ciliary neurotrophic factor. Eur J Biochem 201:289-94 (1991) PMID:1915374
